Reaction: a proteinogenic amino acid (MNXM1075) + 4-methylsulfanyl-2-oxobutanoate (MNXM276) = a 2-oxo acid + L-methionine (MNXM738804)
Not balanced or not checked.
Compounds:
- a proteinogenic amino acid (MNXM1075; metacycM:Amino-Acids-20), C2H4NO2*, charge 0, SMILES [*][C@H]([NH3+])C(=O)[O-]
- 4-methylsulfanyl-2-oxobutanoate (MNXM276; chebi:16723), C5H7O3S, charge -1, SMILES CSCCC(=O)C(=O)[O-]
- a 2-oxo acid (named as in the source reaction)
- L-methionine (MNXM738804; chebi:57844), C5H11NO2S, charge 0, SMILES CSCC[C@H]([NH3+])C(=O)[O-]

The same reaction in each source database:
- MetaCyc: L-methionine + a 2-oxo carboxylate <=> 4-(methylsulfanyl)-2-oxobutanoate + a proteinogenic amino acid

Names: methionine transaminase
EC numbers: 2.6.1.88 (methionine transaminase)
Source identifiers: MetaCyc R15-RXN
MetaNetX MNXR116183
